Organism: Drosophila virilis (Fruit fly)

Member: tRNA (guanine-N(7)-)-methyltransferase, gene GJ16889, UniProt B4M703, EC 2.1.1.33
  guanosine(46) in tRNA + S-adenosyl-L-methionine = N(7)-methylguanosine(46) in tRNA + S-adenosyl-L-homocysteine [RHEA:42708]
  Location: Nucleus
  Function: Catalyzes the formation of N(7)-methylguanine at position 46 (m7G46) in tRNA.
  Evidence for the pathway: by sequence model
Member: tRNA (guanine-N(7)-)-methyltransferase non-catalytic subunit wuho, gene wuho, UniProt B4MA12
  Location: Nucleus. Cytoplasm
  Function: Required for the Mettl1-dependent formation of N(7)-methylguanine at position 46 (m7G46) in tRNA (By similarity). In the Mettl1-wuho methyltransferase complex, it is required to stabilize and induce conformational changes of the catalytic subunit (By similarity). Required for binding of nanos mRNA and repression of translation by the mei-P26-bgcn-bam-sxl complex. May cooperate with mei-P26 and nanos to derepress the BMP signaling pathway. May cooperate with mei-P26 to suppress expression of a subset of microRNAs. May cooperate with mei-P26 to regulate bam expression levels in germline cells during gametogenesis. Required to promote mitosis to meiosis transition during gametogenesis. May regulate germline cell division in part by regulating ribosome biogenesis (By similarity).
  Evidence for the pathway: by sequence model

Pathway: N(7)-methylguanine-tRNA biosynthesis (trna modification) in Drosophila virilis (Fruit fly).
